MNXR113757: (3S,5S)-carbapenam-3-carboxylate,2-oxoglutarate:oxygen oxidoreductase (dehydrating)

Reaction: 2-oxoglutarate (MNXM1368744) + O2 (MNXM735438) + (3S,5S)-carbapenam-3-caboxylate (MNXM7927) = CO2 (MNXM13) + succinate (MNXM25) + (5R)-carbapen-2-em-3-carboxylate (MNXM731335) + H2O (WATER)
Mass and charge balanced.
EC numbers: 1.14.20.-; 1.14.20.3 ((5R)-carbapenem-3-carboxylate synthase)

The same reaction in each source database:
- KEGG R10415 ((3S,5S)-carbapenam-3-carboxylate,2-oxoglutarate:oxygen oxidoreductase (dehydrating)): (3S,5S)-Carbapenam-3-carboxylic acid + 2-Oxoglutarate + Oxygen <=> (5R)-Carbapen-2-em-3-carboxylate + Succinate + CO2 + H2O
- MetaCyc RXN-8949: (3S,5S)-carbapenam-3-carboxylate + 2-oxoglutarate + dioxygen => (5R)-carbapen-2-em-3-carboxylate + succinate + CO2 + H2O
- Rhea 36611: (3S,5S)-carbapenam-3-caboxylate + 2-oxoglutarate + O2 = (5R)-carbapen-2-em-3-carboxylate + succinate + CO2 + H2O
- ModelSEED rxn25260 (RXN-8949.c; (3S,5S)-carbapenam-3-carboxylate,2-oxoglutarate:oxygen oxidoreductase (dehydrating)): O2 + 2-Oxoglutarate + (3S,5S)-Carbapenam-3-carboxylate = H2O + CO2 + Succinate + 1-Carbapen-2-em-3-carboxylic acid
